GNAI2: pathway-derived functional interactions
Reactome functional interaction network. Organism: Homo sapiens.

- GNAI2 acts on [activation, same complex, same reaction, shared input] ADCY1, ADCY4.
- GNAI2 acts on [activation, same complex, shared input] ESR1, STRN.
- GNAI2 acts on [activation, same reaction] RHOA.
- GNAI2 acts on [activation] AKT1, CDC42, DOCK2, ELMO1, GLI1, HRAS, MAPK1, MAPK14, MAPK3, MAPK8, NOS3, PLCG1, RAC1.
- GNAI2 inhibits (-) [inhibition, same complex, shared input] GNAL.
- GNAI2 inhibits (-) [inhibition] BCAR1, CD247, CD3D, CD3E, CD3G, CD4, GNAS, HLA-DRA, HLA-DRB1, PTK2, PXN, TRAV3, TRB.
- GNAI2 inhibits (-) and is acted on by [activation, inhibition, same complex, same reaction, shared input] GNB1, GNG2.
- GNAI2 inhibits (-) and is acted on by [activation, inhibition, same complex, shared input] CXCL12.
- GNAI2 inhibits (-) and is acted on by [activation, inhibition] JAK2.
- GNAI2 is acted on by [activation, catalysis, same complex, shared input] RGS1, RGS10, RGS14, RGS16, RGS18, RGS6, RGS7.
- GNAI2 is acted on by [activation, inhibition, same complex, shared input] CXCR4, FGR, HCK, LYN, SRC.
- GNAI2 is acted on by [activation, inhibition] BLK, FYN, LCK, YES1.
- GNAI2 is acted on by [activation, same complex, shared input] CXCR3, LPAR1, PF4, RGS19, RGS20, RGS4.
- GNAI2 is acted on by [activation] AR, F2R, SMO.
- GNAI2 is acted on by [catalysis, same complex, shared input] RGS11, RGS12, RGS13, RGS17, RGS3, RGS5, RGS9.
- GNAI2 is functionally linked, without direction, to [activation, inhibition, same complex, same reaction, shared input] ADCY2, ADCY3, ADCY5, ADCY6, ADCY7, ADCY8, ADCY9.
- GNAI2 is functionally linked, without direction, to [same complex, shared input] ACKR3, ADORA1, ADORA3, ADRA2A, ADRA2B, ADRA2C, AGT, AGTR2, ANXA1, APLN, APLNR, APP, BDKRB1, BDKRB2, C3, C3AR1, C5, C5AR1, CASR, CCL1, CCL13, CCL16, CCL19, CCL20, CCL21, CCL23, CCL25, CCL27, CCL28, CCL4, CCL5, CCR1, CCR10, CCR2, CCR3, CCR4, CCR5, CCR6, CCR7, CCR8, CCR9, CHRM2, CHRM4, CNR1, CNR2, CORT, CX3CL1, CX3CR1, CXCL1, CXCL10, CXCL11, CXCL13, CXCL16, CXCL2, CXCL3, CXCL5, CXCL6, CXCL8, CXCL9, CXCR1, CXCR2, CXCR5, CXCR6, DRD2, DRD3, DRD4, EDN1, EDNRB, FPR1, FPR2, FPR3, GABBR1, GABBR2, GAL, GALR1, GALR2, GALR3, GNB2, GNB3, GNB4, GNG10, GNG11, GNG12, GNG3, GNG4, GNG5, GNG7, GNG8, GNGT1, GNGT2, GPER1, GPR17, GPR18, GPR183, GPR31, GPR37, GPR37L1, GRM2, GRM3, GRM4, GRM6, GRM7, GRM8, HCAR1, HCAR2, HCAR3, HEBP1, HRH4, HTR1A, HTR1B, HTR1D, HTR1E, HTR1F, HTR5A, INSL5, KNG1, LPAR2, LPAR3, LPAR5, MCHR1, MCHR2, MT-RNR2, MTNR1A, MTNR1B, NMS, NMU, NMUR1, NMUR2, NPB, NPBWR1, NPBWR2, NPW, NPY, NPY1R, NPY2R, NPY4R, NPY5R, OPRD1, OPRK1, OPRL1, OPRM1, OXER1, OXGR1, P2RY12, P2RY13, P2RY14, P2RY4, PDYN, PENK, PMCH.
- GNAI2 is functionally linked, without direction, to [same complex, shared input] PNOC, POMC, PPBP, PPY, PSAP, PTGDR2, PTGER3, PYY, RGS21, RGS8, RLN3, RXFP3, RXFP4, S1PR1, S1PR2, S1PR3, S1PR4, S1PR5, SAA1, SST, SSTR1, SSTR2, SSTR3, SSTR4, SSTR5, SUCNR1, TAS1R1, TAS1R2, TAS1R3, TAS2R1, TAS2R10, TAS2R13, TAS2R14, TAS2R16, TAS2R19, TAS2R20, TAS2R3, TAS2R30, TAS2R31, TAS2R38, TAS2R39, TAS2R4, TAS2R40, TAS2R41, TAS2R42, TAS2R43, TAS2R45, TAS2R46, TAS2R5, TAS2R50, TAS2R60, TAS2R7, TAS2R8, TAS2R9.
- GNAI2 is functionally linked, without direction, to [same reaction] FLT1, GNAZ, PDGFB, PDGFRB, VEGFA.
- GNAI2 is functionally linked, without direction, to [shared input] CCL11.
- GNAI2 is inhibited by (-) [inhibition, same complex, shared input] TBXA2R.
- GNAI2 is inhibited by (-) [inhibition] GPSM1, GPSM2, GPSM3.